Relations of Homo sapiens MIR4788 in Comparative Toxicogenomics Database, through Pathway Commons

MIR4788 is affected by paraquat [PMID 28619522].